CDC34: pathway-derived functional interactions
Reactome functional interaction network. Organism: Homo sapiens.

- CDC34 is functionally linked, without direction, to [same complex, shared input] RPS27A, UBA52, UBB, UBC.
- CDC34 is functionally linked, without direction, to [shared input] UBA1.